EC 6.3.1.2: glutamine synthetase (BRENDA) (part 14 of 15)
Reaction: ATP + L-glutamate + NH3 = ADP + phosphate + L-glutamine

Protein in Brassica napus: studied in [Ochs 1993]
Natural substrates and products in Brassica napus: ATP + L-Glu + NH4+ -> ? (glutamate synthetase cycle provides the only efficient pathway for the conversion of inorganic nitrogen to the organic form) [Ochs 1993]
Substrates and products in Brassica napus: ATP + L-Glu + NH4+ -> ADP + phosphate + L-Gln [Ochs 1993]
Localisation in Brassica napus: chloroplast [Ochs 1993]
Subunits in Brassica napus: x * 41978, calculation from nucleotide sequence [Ochs 1993]
Molecular weight in Brassica napus: 41978 Da (x * 41978, calculation from nucleotide sequence) [Ochs 1993]

Protein in Azospirillum brasilense SP245: SP245 [Bespalova 1999]; nitrogen-fixing plant-associated bacterium [Antonyuk 2001]
Natural substrates and products in Azospirillum brasilense SP245: ATP + L-glutamate + NH4+ <=> ADP + phosphate + L-glutamine (central enzyme of nitrogen metabolism) [Bespalova 1999]; ATP + glutamate + NH4+ -> ADP + phosphate + L-glutamine (central enzyme of nitrogen metabolism, ammonia assimilation) [Antonyuk 2001]
Substrates and products in Azospirillum brasilense SP245: ATP + L-glutamate + NH4+ <=> ADP + phosphate + L-glutamine [Bespalova 1999]; ATP + glutamate + NH4+ -> ADP + phosphate + L-glutamine [Antonyuk 2001]

Protein in Pseudomonas taetrolens Y-30: srain Y-30 [Yamamoto 2004]
Substrates and products in Pseudomonas taetrolens Y-30: ATP + L-Glu + ethylamine -> ADP + phosphate + L-Gln + ? (1% of the activity with NH4+, at pH 8.0, activated with 30 mM Mg2+) [Yamamoto 2004]; ATP + L-Glu + hydroxylamine -> ADP + phosphate + L-Gln + ? (32% of the activity with NH4+) [Yamamoto 2004]; ATP + L-Glu + NH4+ -> ADP + phosphate + L-Gln [Yamamoto 2004]; GTP + L-Glu + NH4+ -> GDP + phosphate + L-Gln (26% of the activity with ATP) [Yamamoto 2004]; ITP + L-Glu + NH4+ -> IDP + phosphate + L-Gln (18% of the activity with ATP) [Yamamoto 2004]

Protein in Pseudomonas putida: studied in [Meyer 1981]
Post-translational modification in Pseudomonas putida: adenylylation (enzyme activity is regulated by adenylylation-deadenylylation) [Meyer 1981]
Subunits in Pseudomonas putida: x * 61000, SDS-PAGE [Meyer 1981]
Molecular weight in Pseudomonas putida: 61000 Da (x * 61000, SDS-PAGE) [Meyer 1981]
pH range in Pseudomonas putida: at pH 8.85 the transferase activity of glutamine synthetase is independent of the state of adenylylation, whereas at pH 7.1, the activity depends on the amount of enzyme present and the state of adenylylation [Meyer 1981]; 7.1 (fully adenylylated enzyme form) [Meyer 1981]

Protein in Lolium perenne: GS1a (C5IW59), GS1b (C5IW60) (GS1a (C5IW59): isoform GS1a; GS1b (C5IW60): isoform GS1b) [Nord-Larsen 2009]
Expression in Lolium perenne: expression of GS1 increases in response to nitrogen starvation. Re-addition of nitrogen as either nitrate or ammonium results in down-regulation of GS1a expression levels within 24 h, coinciding with increased tissue ammonium concentrations [Nord-Larsen 2009]
Localisation in Lolium perenne: chloroplast [Nord-Larsen 2009]; cytosol [Nord-Larsen 2009]
Source tissue in Lolium perenne: leaf [Nord-Larsen 2009]
Variants in Lolium perenne: functional expression in a yeast mutant deficient in glutamine synthetase activity restores growth of the yeast mutant on media containing ammonium as the sole N source [Nord-Larsen 2009]

Protein in Archaeoglobus fulgidus: glnA (O29313) [Robinson 2001]
Substrates and products in Archaeoglobus fulgidus: ATP + 3-aminopentanedioate + hydroxylamine -> ADP + phosphate + ? (the enzyme is more selective for L-glutamate (alpha-glutamate) than for 3-aminopentanedioate (beta-glutamate) as a substrate) [Robinson 2001]; ATP + L-glutamate + hydroxylamine -> ADP + phosphate + gamma-L-glutamylhydroxamate (the enzyme is more selective for L-glutamate (alpha-glutamate) than for 3-aminopentanedioate (beta-glutamate) as a substrate) [Robinson 2001]
Metals and ions in Archaeoglobus fulgidus: Mg2+ (assay in presence of 55 mM Mg2+) [Robinson 2001]
pH optimum in Archaeoglobus fulgidus: 7 (assay at) [Robinson 2001]
Cloning in Archaeoglobus fulgidus: overexpression in Escherichia coli [Robinson 2001]

Protein in Saccharolobus solfataricus: studied in [Sanangelantoni 1990]
Subunits in Saccharolobus solfataricus: x * 53348, calculated from sequence [Sanangelantoni 1990]
Molecular weight in Saccharolobus solfataricus: 53348 Da (x * 53348, calculated from sequence) [Sanangelantoni 1990]
Cloning in Saccharolobus solfataricus: expression in Escherichia coli [Sanangelantoni 1990]
Names used in Saccharolobus solfataricus: GlnA [Sanangelantoni 1990]; SSO0366 [Sanangelantoni 1990]

Protein in Stichococcus bacillaris: 2 enzyme forms GS1 and GS2 [Ahmad 1987]
Natural substrates and products in Stichococcus bacillaris: enzyme form GS2 shows maximal activity under photoautotrophic conditions, enzyme form GS1 shows maximal activity under heterotrophic conditions [Ahmad 1987]
Substrates and products in Stichococcus bacillaris: ATP + L-Glu + NH4+ -> ADP + phosphate + L-Gln [Ahmad 1987]
Inhibitors (-) in Stichococcus bacillaris: thiol reagents (suppress activity of enzyme form GS1) [Ahmad 1987]
Stability in Stichococcus bacillaris: thiol reagents are essential for stabilization of enzyme form GS2 [Ahmad 1987]

Protein in Clostridium acetobutylicum: studied in [Usdin 1986]
Substrates and products in Clostridium acetobutylicum: ATP + L-Glu + NH4+ -> ADP + phosphate + L-Gln [Usdin 1986]
Inhibitors (-) in Clostridium acetobutylicum: Mg2+ (in gamma-glutamyl transferase assay) [Usdin 1986]
Subunits in Clostridium acetobutylicum: x * 59000, SDS-PAGE [Usdin 1986]
Molecular weight in Clostridium acetobutylicum: 59000 Da (x * 59000, SDS-PAGE) [Usdin 1986]

Protein in Gordonia rubripertincta: studied in [Illing 1988]
Substrates and products in Gordonia rubripertincta: ATP + L-Glu + NH4+ -> ADP + phosphate + L-Gln [Illing 1988]
Inhibitors (-) in Gordonia rubripertincta: Ala [Illing 1988]
Subunits in Gordonia rubripertincta: dodecamer (12 * 56000, SDS-PAGE) [Illing 1988]
Molecular weight in Gordonia rubripertincta: 56000 Da (12 * 56000, SDS-PAGE) [Illing 1988]

Protein in Acidithiobacillus ferrooxidans: studied in [Barros 1986]
Substrates and products in Acidithiobacillus ferrooxidans: ATP + L-Glu + NH4+ -> ADP + phosphate + L-Gln [Barros 1986]
Specific activity in Acidithiobacillus ferrooxidans: 88.08 µmol/min/mg (gamma-glutamyl transferase assay) [Barros 1986]
Subunits in Acidithiobacillus ferrooxidans: dodecamer (12 * 60000, SDS-PAGE) [Barros 1986]
Molecular weight in Acidithiobacillus ferrooxidans: 60000 Da (12 * 60000, SDS-PAGE) [Barros 1986]

Protein in Klebsiella aerogenes: studied in [Goss 2001]
Natural substrates and products in Klebsiella aerogenes: ATP + glutamate + NH4+ -> ADP + phosphate + L-glutamine (central enzyme of nitrogen metabolism) [Goss 2001]
Substrates and products in Klebsiella aerogenes: ATP + glutamate + NH4+ -> ADP + phosphate + L-glutamine [Goss 2001]
Specific activity in Klebsiella aerogenes: highest specific activity when grown in 0.2% glutamine medium supplemented with glucose [Goss 2001]; 1.5 µmol/min/mg (wild type strain) [Goss 2001]

Protein in Oncorhynchus mykiss: studied in [Essex-Fraser 2005]
Natural substrates and products in Oncorhynchus mykiss: ATP + L-glutamate + NH4+ -> ADP + phosphate + L-glutamine (it is proposed that the induction of glutamine synthetase genes early in development and the subsequent formation of the active protein are preparatory for the increased capacity of the embryo to convert the toxic nitrogen end product, ammonia, into glutamine, which may then be utilized in the ornithine-urea cycle or other pathways) [Essex-Fraser 2005]
Source tissue in Oncorhynchus mykiss: brain (glutamine synthetase activity is relatively low in all adult tissues examined, except brain) [Essex-Fraser 2005]; liver (the four genes coding for glutamine synthetase (Onmy-GS01, Onmy-GS02, Onmy-GS03 and Onmy-GS04) are expressed during early development, but only Onmy-GS01 and GS02 are expressed at appreciable levels in adult liver) [Essex-Fraser 2005]; skeletal muscle (very low expression) [Essex-Fraser 2005]

Protein in Amycolatopsis mediterranei: O85177 [Peng 2006]
Substrates and products in Amycolatopsis mediterranei: ATP + L-Glu + NH4+ -> ADP + phosphate + L-Gln [Peng 2006]
Variants in Amycolatopsis mediterranei: glnADELTA (no detectable glutamine synthetase activity) [Peng 2006]
Names used in Amycolatopsis mediterranei: GlnA [Peng 2006]; type I glutamine synthetase [Peng 2006]

Protein in Azolla sp.: a genus of aquatic ferns, which harbors the cyanobacterium Anabaena azollae in specialized cavities formed in its leaves [Uheda 2009]
Expression in Azolla sp.: specific inhibition of the nitrogen-fixing activity of the cyanobiont affects the localization of glutamine synthetase isoenzymes. Ammonium fixed and released by the cyanobiont could stimulate glutamine synthetase synthesis in hair cells [Uheda 2009]
Localisation in Azolla sp.: chloroplast (in hair cells of plants grown under an Argon environment, regardless of the type of nitrogen source provided, only weak immunolabeling of enzyme is observed in the cytoplasm and in chloroplasts. In contrast, in hair cells of plants grown under N2, abundant immunolabeling of enzyme is observed in both sites) [Uheda 2009]; cytoplasm (in hair cells of plants grown under an Argon environment, regardless of the type of nitrogen source provided, only weak immunolabeling of enzyme is observed in the cytoplasm and in chloroplasts. In contrast, in hair cells of plants grown under N2, abundant immunolabeling of enzyme is observed in both sites) [Uheda 2009]
Source tissue in Azolla sp.: hair cell [Uheda 2009]

Protein in Prevotella ruminicola 23: genes GSI, GSIII-1, and GSIII-2 [Kim 2012]
Natural substrates and products in Prevotella ruminicola 23: ATP + L-glutamate + NH3 -> ADP + phosphate + L-glutamine [Kim 2012]
Substrates and products in Prevotella ruminicola 23: ATP + L-glutamate + NH3 -> ADP + phosphate + L-glutamine (GSIII-1, and GSIII-2, no activity of GSI) [Kim 2012]; hydroxylamine + L-glutamine + ATP <=> L-gamma-glutamyl-hydroxamate + ammonia + ADP (gamma-glutamylhydroxamate synthetase activity, GSI, GSIII-1, and GSIII-2) [Kim 2012]; the isozymes show glutamine gamma-transferase activity, overview. Activities of the isozymes catalyzing ATP hydrolysis, overview. GSI has an about 100fold lower ATPase activity compared to ATPase activities of GSIII-1 and -2 [Kim 2012]

Protein in Trypanosoma cruzi CL Brener: Tc00.1047053503405.10 (Q4CN04) [Crispim 2018]
Substrates and products in Trypanosoma cruzi CL Brener: ATP + adipate + NH4+ -> ADP + phosphate + ? (75% of the activity observed with glutamate) [Crispim 2018]; ATP + gamma-aminobutyrate + NH4+ -> ADP + phosphate + ? (50% of the activity observed with glutamate) [Crispim 2018]; ATP + L-glutamate + NH4+ -> ADP + phosphate + L-glutamine (the enzyme is specific for glutamate. Aspartate, asparagine or histidine support less than 10% of the activity observed with glutamate. All the other amino acids do not promote ATP hydrolysis) [Crispim 2018]; ATP + pentanedioate + NH4+ -> ADP + phosphate + ? (50% of the activity observed with glutamate) [Crispim 2018]

Protein in Cricetulus griseus: studied in [Meister 1985]
Substrates and products in Cricetulus griseus: ATP + L-Glu + NH4+ -> ADP + phosphate + L-Gln [Meister 1985]; Gln + hydroxylamine + ADP -> gamma-Glutamylhydroxamate + NH4+ + ? [Meister 1985]
Source tissue in Cricetulus griseus: liver [Meister 1985]

Protein in Bacillus cereus: studied in [Nakano 1990]
Substrates and products in Bacillus cereus: ATP + L-Glu + NH4+ -> ADP + phosphate + L-Gln [Nakano 1990]
Inhibitors (-) in Bacillus cereus: 5'-p-fluorosulfonylbenzoyladenosine (Mn2+-dependent activity) [Nakano 1990]; N-[[(Iodoacetyl)amino]ethyl]-5-naphthylamine-1-sulfonic acid (inactivates Mg2+-dependent activity and activates Mn2+-dependent activity) [Nakano 1990]

Protein in Acomys cahirinus: spiny mouse [Lamers 1999]
Natural substrates and products in Acomys cahirinus: ATP + glutamate + NH4+ <=> ADP + phosphate + L-glutamine (central enzyme of nitrogen metabolism) [Lamers 1999]
Substrates and products in Acomys cahirinus: ATP + glutamate + NH4+ <=> ADP + phosphate + L-glutamine [Lamers 1999]
Source tissue in Acomys cahirinus: liver (high activity at birth, increases in postnatal phase) [Lamers 1999]

Protein in Azolla filiculoides: studied in [Uheda 2004]
Localisation in Azolla filiculoides: chloroplast (in mesophyll cell almost all glutamine synthetase is present in chloroplasts. In hair cells, glutamine synthetase is observed both in chloroplasts and in cytoplasm) [Uheda 2004]; cytoplasm (in mesophyll cell almost all glutamine synthetase is present in chloroplasts. In hair cells, glutamine synthetase is observed both in chloroplasts and in cytoplasm) [Uheda 2004]
Source tissue in Azolla filiculoides: leaf (in mesophyll cell almost all glutamine synthetase is present in chloroplasts. In hair cells, glutamine synthetase is observed both in chloroplasts and in cytoplasm) [Uheda 2004]

Protein in Cucumis melo: Q3L0T9 [Deng 2010]
Expression in Cucumis melo: ammonium and nitrate feeding significantly regulate GS2 transcripts in leaf. Starving or moderate nitrogen levels dramatically increase GS2 transcripts for 1 day, decreasing to a constant low level after 2-3 days, while sufficient nitrogen level of 7.5 mM has a minor effect throughout 3 days compared to controls. Glutamate feeding, significantly regulates GS2 transcripts in leaf by decreasing initially then increasing to higher levels than controls, and also in root, where it is up-regulated continuously [Deng 2010]
Localisation in Cucumis melo: chloroplast (sequence contains a chloroplast transit peptide) [Deng 2010]
Source tissue in Cucumis melo: leaf (specific expression) [Deng 2010]

Protein in Exiguobacterium sp. ATCC BAA-1283: EAT1b_0411 (C4L2T5) [Zhang 2017]
Natural substrates and products in Exiguobacterium sp. ATCC BAA-1283: ATP + L-glutamate + NH3 <=> ADP + phosphate + L-glutamine [Zhang 2017]
Substrates and products in Exiguobacterium sp. ATCC BAA-1283: ADP + L-glutamine + hydroxylamine <=> gamma-glutamylhydroxamate + ? [Zhang 2017]; ADP + phosphate + L-glutamine <=> ATP + L-glutamate + NH3 [Zhang 2017]

Protein in Rhizobium leguminosarum: 3 enzyme forms: GSI, GSII and GSIII [Kumar 1986]
Substrates and products in Rhizobium leguminosarum: ATP + L-Glu + NH4+ -> ADP + phosphate + L-Gln [Kumar 1986]
Thermal stability in Rhizobium leguminosarum: 60 °C (15 min, 40% inactivation of enzyme form GSI, 74.6% inactivation of enzyme form GSII, 35.5% inactivation of enzyme form GSIII) [Kumar 1986]

Protein in Mammalia: studied in [Meister 1985]
Substrates and products in Mammalia: ATP + L-Glu + NH4+ -> ADP + phosphate + L-Gln [Meister 1985]; Gln + hydroxylamine + ADP -> gamma-Glutamylhydroxamate + NH4+ + ? (ADP or ATP required) [Meister 1985]

Protein in Rhodobacter capsulatus E1F1: studied in [Caballero 1985]
Substrates and products in Rhodobacter capsulatus E1F1: ATP + L-Glu + NH4+ -> ADP + phosphate + L-Gln [Caballero 1985]; Gln + hydroxylamine + ADP -> gamma-Glutamylhydroxamate + NH4+ + ? [Caballero 1985]

Protein in Streptomyces griseus: studied in [Penyige 1994]
Substrates and products in Streptomyces griseus: ATP + L-Glu + NH4+ -> ADP + phosphate + L-Gln [Penyige 1994]
KM in Streptomyces griseus: ADP-ribosylation of glutamine synthetase could be an alternative modification to adenylylation to regulate glutamine synthetase activity [Penyige 1994]

Protein in Streptomyces hygroscopicus: two isoforms GSI and GSII encoded by the two genes glnA and glnB [Kumada 1990]
Substrates and products in Streptomyces hygroscopicus: ATP + L-Glu + NH4+ -> ADP + phosphate + L-Gln [Kumada 1990]
Cloning in Streptomyces hygroscopicus: glnB cloned in Escherichia coli [Kumada 1990]

Protein in Frankia sp.: enzyme forms GSI and GSII [Rochefort 1990]
Substrates and products in Frankia sp.: ATP + L-Glu + NH4+ -> ADP + phosphate + L-Gln [Rochefort 1990]
Cloning in Frankia sp.: enzyme form GSII expressed in Escherichia coli [Rochefort 1990]

Protein in Streptomyces viridochromogenes: studied in [Behrmann 1990]
Substrates and products in Streptomyces viridochromogenes: ATP + L-Glu + NH4+ -> ADP + phosphate + L-Gln [Behrmann 1990]
Cloning in Streptomyces viridochromogenes: resistance against the antibiotic phosphinothricyl-Ala-Ala is mediated by overexpression of glnII [Behrmann 1990]

Protein in Streptococcus agalactiae: studied in [Suvorov 1997]
Substrates and products in Streptococcus agalactiae: ATP + L-Glu + NH4+ -> ADP + phosphate + L-Gln [Suvorov 1997]
Cloning in Streptococcus agalactiae: expression in Escherichia coli [Suvorov 1997]

Protein in Chlamydomonas reinhardtii: studied in [Chen 1996]
Substrates and products in Chlamydomonas reinhardtii: ATP + L-Glu + NH4+ -> ADP + phosphate + L-Gln [Chen 1996]
Localisation in Chlamydomonas reinhardtii: chloroplast [Chen 1996]

Protein in Medicago sativa: studied in [Temple 1995]
Substrates and products in Medicago sativa: ATP + L-Glu + NH4+ -> ADP + phosphate + L-Gln [Temple 1995]
Source tissue in Medicago sativa: root nodule [Temple 1995]

Protein in Paracentrotus lividus: studied in [Fucci 1995]
Substrates and products in Paracentrotus lividus: ATP + L-Glu + NH4+ -> ADP + phosphate + L-Gln [Fucci 1995]
Source tissue in Paracentrotus lividus: embryo [Fucci 1995]

Protein in Corynebacterium callunae NCIB 10338: studied in [Ertan 1992]
Substrates and products in Corynebacterium callunae NCIB 10338: ATP + L-Glu + NH4+ -> ADP + phosphate + L-Gln [Ertan 1992]; Gln + hydroxylamine + ADP -> gamma-Glutamylhydroxamate + NH4+ + ? (maximal transferase activity with ADP, and good activity with AMP and GDP) [Ertan 1992]

Protein in Gluconacetobacter diazotrophicus PAL 5: nitrogen fixing bacterium, major supplier of fixed nitrogen to sugarcane [Ureta 2001]
Natural substrates and products in Gluconacetobacter diazotrophicus PAL 5: ATP + glutamate + NH4+ <=> ADP + phosphate + L-glutamine (central enzyme of nitrogen metabolism) [Ureta 2001]
Substrates and products in Gluconacetobacter diazotrophicus PAL 5: ATP + glutamate + NH4+ <=> ADP + phosphate + L-glutamine [Ureta 2001]

Protein in Thermus thermophilus 111: studied in [Mary 1999]
Natural substrates and products in Thermus thermophilus 111: ATP + glutamate + NH4+ -> ADP + phosphate + L-glutamine (central enzyme of nitrogen metabolism) [Mary 1999]
Substrates and products in Thermus thermophilus 111: ATP + glutamate + NH4+ -> ADP + phosphate + L-glutamine [Mary 1999]

Protein in Columba livia: studied in [Watford 2005]
Source tissue in Columba livia: liver [Watford 2005]; muscle (activity in breast muscle is low when compared to leg muscle) [Watford 2005]

Protein in Sceloporus undulatus: studied in [Watford 2005]
Source tissue in Sceloporus undulatus: leg muscle [Watford 2005]; liver [Watford 2005]

Protein in Ruminococcus albus 8: CUS_5996 (Q4ZH57) (8) [Amaya 2005]
Substrates and products in Ruminococcus albus 8: ATP + L-glutamate + NH4+ -> ADP + phosphate + L-glutamine (biosynthesis of glutamine) [Amaya 2005]; L-glutamine + hydroxylamine + ADP -> gamma-glutamylhydroxamate + NH4+ + ? (gamma-glutamyltransferase activity) [Amaya 2005]

Protein in Mycolicibacterium smegmatis VT301: studied in [Gupta 2008]
Natural substrates and products in Mycolicibacterium smegmatis VT301: ATP + L-glutamate + NH3 -> ADP + phosphate + L-glutamine [Gupta 2008]; the enzyme acts as an acetyl-CoA independent acetyltransferase mediating the transfer of acetyl group(s) from polyphenolic acetates to certain functional proteins in mammalian cells, e.g. protein acetylation by a model acetoxy drug 7, 8-diacetoxy-4-methylcoumarin, or acetylation and inhibition of glutathione transferase using polyphenolic actetate, substrate specificity, overview. The TAase activity of MTAase is independent of the catalytic activity of the glutamine synthetase [Gupta 2008]

Protein in Anabaena sp.: studied in [Galmozzi 2010]
Inhibitors (-) in Anabaena sp.: presence of only one glutathione synthetase inactivation factor, 7A, encoded by open reading frame asl2329, gifA, in strain PCC 7120. Upon addition of ammonium, expression of gifA is derepressed, leading to the synthesis of IF7A, and consequently, glutathione synthetase is inactivated. Upon ammonium removal, the glutathione synthetase activity returns to the initial level and IF7A becomes undetectable. Anabaena glutathione synthetase is not inactivated by Synechocystis IFs. In an Anabaena strain expressing a second inactivating factor, containing the amino-terminal part of IF17 from Synechocystis fused to IF7A, glutathione synthetase inactivation is more effective than that in the wild-ype and resembles that observed in Synechocystis [Galmozzi 2010]
Function in Anabaena sp.: metabolism (presence of only one glutathione synthetase inactivation factor, 7A, encoded by open reading frame asl2329, gifA. Following addition of ammonium, expression of gifA is derepressed, leading to the synthesis of IF7A, and consequently, glutathione synthetase is inactivated. Upon ammonium removal, the glutathione synthetase activity returns to the initial level and IF7A becomes undetectable. Anabaena glutathione synthetase is not inactivated by Synechocystis IFs. In an Anabaena strain expressing a second inactivating factor, containing the amino-terminal part of IF17 from Synechocystis fused to IF7A, glutathione synthetase inactivation is more effective than that in the wild-ype and resembles that observed in Synechocystis) [Galmozzi 2010]

Protein in Pyrococcus sp. KOD1: glnA (O08467) [Adul Rahman 1997]
Substrates and products in Pyrococcus sp. KOD1: ATP + L-glutamate + hydroxylamine -> ? [Adul Rahman 1997]; in reactions in which Mn2+ is used, GTP, UTP, and CTP havea limited ability to replace ATP (less than 30%), while in reactions in which Mg2+ was used, complete inhibition by these NTPs is observed. Broad NTP specificity of hyperthermophilic archaeon synthetases suggests that enzymes of ancestral life forms can utilize various NTPs besides ATP [Adul Rahman 1997]

Protein in Archaeoglobus fulgidus VC-16: glnA (O29313) [Robinson 2001]
Substrates and products in Archaeoglobus fulgidus VC-16: ATP + 3-aminopentanedioate + hydroxylamine -> ADP + phosphate + ? (the enzyme is more selective for L-glutamate (alpha-glutamate) than for 3-aminopentanedioate (beta-glutamate) as a substrate) [Robinson 2001]; ATP + L-glutamate + hydroxylamine -> ADP + phosphate + gamma-L-glutamylhydroxamate (the enzyme is more selective for L-glutamate (alpha-glutamate) than for 3-aminopentanedioate (beta-glutamate) as a substrate) [Robinson 2001]

References:
[Ahmad 1987] Ahmad, I.; Hellebust, J.A. Glutamine synthetase isoenzymes in the green soil alga Stichococcus bacillaris Naeg. (1987), Plant Physiol., 83, 259-261.
[Kumar 1986] Kumar, P.S.; Rao, S.L.N. Identification and characterization of three forms of glutamine synthetase unique to Rhizobia (1986), Curr. Microbiol., 14, 113-116.
[Meister 1985] Meister, A. Glutamine synthetase from mammalian tissues (1985), Methods Enzymol., 113, 185-199.
[Caballero 1985] Caballero, F.J.; Cejudo, F.J.; Florencio, F.J.; Cardenas, J.; Castillo, F. Molecular and regulatory properties of glutamine synthetase from the phototrophic bacterium Rhodopseudomonas capsulata E1F1 (1985), J. Bacteriol., 162, 804-809.
[Penyige 1994] Penyige, A.; Kalmanczhelyi, A.; Sipos, A.; Ensign, J.C.; Barabas, G. Modification of glutamine synthetase in Streptomyces griseus by ADP-ribosylation and adenylylation (1994), Biochem. Biophys. Res. Commun., 204, 598-605.
[Ochs 1993] Ochs, G.; Schock, G.; Wild, A. Chloroplastic glutamine synthetase from Brassica napus (1993), Plant Physiol., 103, 303-304.
[Nakano 1990] Nakano, Y.; Itho, M.; Tanaka, E.; Kimura, K. Identification of the reactive cysteinyl residue and ATP binding site in Bacillus cereus glutamine synthetase by chemical modification (1990), J. Biochem., 107, 180-183.
[Kumada 1990] Kumada, Y.; Takano, E.; Nagaoka, K.; Thompson, C.J. Streptomyces hygroscopicus has two glutamine synthetase genes (1990), J. Bacteriol., 172, 5343-5351.
[Rochefort 1990] Rochefort, D.A.; Benson, D.R. Molecular cloning, sequencing, and expression of the glutamine synthetase II (glnII) gene from the actinomycete root nodule symbiont Frankia sp. strain CpI1 (1990), J. Bacteriol., 172, 5335-5342.
[Behrmann 1990] Behrmann, I.; Hillemann, D.; Puhler, A.; Strauch, E.; Wohlleben, W. Overexpression of a Streptomyces viridochromogenes gene (glnII) encoding a glutamine synthetase similar to those of eucaryotes confers resistance against the antibiotic phosphinothricyl-alanyl-alanine (1990), J. Bacteriol., 172, 5326-5334.
[Suvorov 1997] Suvorov, A.N.; Flores, A.E.; Ferrieri, P. Cloning of the glutamine synthetase gene from group B streptococci (1997), Infect. Immun., 65, 191-196.
[Chen 1996] Chen, Q.; Silflow, C.D. Isolation and characterization of glutamine synthetase genes in Chlamydomonas reinhardtii (1996), Plant Physiol., 112, 987-996.
[Temple 1995] Temple, S.J.; Heard, J.; Ganter, G.; Dunn., K.; Sengupta-Gopalan, C. Characterization of a nodule-enhanced glutamine synthetase from alfalfa: nucleotide sequence, in situ localization, and transcript analysis (1995), Mol. Plant Microbe Interact., 8, 218-227.
[Fucci 1995] Fucci, L.; Piscopo, A.; Aniello, F.; Branno, M.; di Gregorio, A.; Calogero, R.; Geraci, G. Cloning and characterization of a developmentally regulated sea urchin cDNA encoding glutamine synthetase (1995), Gene, 152, 205-208.
[Ertan 1992] Ertan, H. Some properties of glutamate dehydrogenase, glutamine synthetase and glutamate synthase from Corynebacterium callunae (1992), Arch. Microbiol., 158, 35-41.
[Usdin 1986] Usdin, K.P.; Zappe, H.; Jones, D.T.; Woods, D.R. Cloning, expression, and purification of glutamine synthetase from Clostridium acetobutylicum (1986), Appl. Environ. Microbiol., 52, 413-419.
[Illing 1988] Illing, N.; Hill, R.T.; Woods, D.R. Purification and characterisation of glutamine synthetase from Nocardia corralina (1988), Antonie van Leeuwenhoek, 54, 497-507.
[Barros 1986] Barros, M.E.C.; Rawlings, D.E.; Woods, D.R. Purification and regulation of a cloned Thiobacillus ferrooxidans glutamine synthetase (1986), J. Gen. Microbiol., 132, 1989-1995.
[Bespalova 1999] Bespalova, L.A.; Antonyuk, L.P.; Ignatov, V.V. Azospirillum brasilense glutamine synthetase: influence of the activating metal ions on the enzyme properties (1999), BioMetals, 12, 115-121.
[Antonyuk 2001] Antonyuk, L.P.; Smirnova, V.E.; Kamnev, A.A.; Serebrennikova, O.B.; Vanoni, M.A.; Zanetti, G.; Kudelina, I.A.; Sokolov, O.I.; Ignatov, V.V. Influence of divalent cations on the catalytic properties and secondary structure of unadenylylated glutamine synthetase from Azospirillum brasilense (2001), BioMetals, 14, 13-22.
[Lamers 1999] Lamers, W.H.; Boon, L.; Van Hemert, F.J.; Labruyere, W.T.; De Jong, P.; Ruijter, J.M.; Moorman, A.F.M. Glutamine synthetase expression in perinatal spiny mouse liver (1999), Eur. J. Biochem., 262, 803-809.
[Ureta 2001] Ureta, A.; Nordlund, S. Glutamine synthetase from Acetobacter diazotrophicus: properties and regulation (2001), FEMS Microbiol. Lett., 202, 177-180.
[Goss 2001] Goss, T.J.; Perez-Matos, A.; Bender, R.A. Roles of glutamate synthase, gltBD, and gltF in nitrogen metabolism of Escherichia coli and Klebsiella aerogenes (2001), J. Bacteriol., 183, 6607-6619.
[Mary 1999] Mary, J.; Revet, B. Isolation and characterization of a protein with high affinity for DNA: the glutamine synthetase of Thermus thermophilus 111 (1999), J. Mol. Biol., 286, 121-134.
[Yamamoto 2004] Yamamoto, S.; Uchimura, K.; Wakayama, M.; Tachiki, T. Purification and characterization of glutamine synthetase of Pseudomonas taetrolens Y-30: an enzyme usable for production of theanine by coupling with the alcoholic fermentation system of baker's yeast (2004), Biosci. Biotechnol. Biochem., 68, 1888-1897.
[Watford 2005] Watford, M.; Wu, G. Glutamine metabolism in uricotelic species: variation in skeletal muscle glutamine synthetase, glutaminase, glutamine levels and rates of protein synthesis (2005), Comp. Biochem. Physiol. B, 140, 607-614.
[Meyer 1981] Meyer, J.M.; Stadtman, E.R. Glutamine synthetase of pseudomonads: some biochemical and physicochemical properties (1981), J. Bacteriol., 146, 705-712.
[Amaya 2005] Amaya, K.R.; Kocherginskaya, S.A.; Mackie, R.I.; Cann, I.K. Biochemical and mutational analysis of glutamine synthetase type III from the rumen anaerobe Ruminococcus albus 8 (2005), J. Bacteriol., 187, 7481-7491.
[Essex-Fraser 2005] Essex-Fraser, P.A.; Steele, S.L.; Bernier, N.J.; Murray, B.W.; Stevens, E.D.; Wright, P.A. Expression of four glutamine synthetase genes in the early stages of development of rainbow trout (Oncorhynchus mykiss) in relationship to nitrogen excretion (2005), J. Biol. Chem., 280, 20268-20273.
[Uheda 2004] Uheda, E.; Maejima, K.; Shiomi, N. Localization of glutamine synthetase isoforms in hair cells of Azolla leaves (2004), Plant Cell Physiol., 45, 1087-1092.
[Peng 2006] Peng, W.T.; Wang, J.; Wu, T.; Huang, J.Q.; Chiao, J.S.; Zhao, G.P. Bacterial type I glutamine synthetase of the rifamycin SV producing actinomycete, Amycolatopsis mediterranei U32, is the only enzyme responsible for glutamine synthesis under physiological conditions (2006), Acta Biochim. Biophys. Sin., 38, 821-830.
[Gupta 2008] Gupta, G.; Baghel, A.S.; Bansal, S.; Tyagi, T.K.; Kumari, R.; Saini, N.K.; Ponnan, P.; Kumar, A.; Bose, M.; Saluja, D.; Patkar, S.A.; Parmar, V.S.; Raj, H.G. Establishment of glutamine synthetase of Mycobacterium smegmatis as a protein acetyltransferase utilizing polyphenolic acetates as the acetyl group donors (2008), J. Biochem., 144, 709-715.
[Uheda 2009] Uheda, E.; Maejima, K. Inhibition of nitrogen-fixing activity of the cyanobiont affects the localization of glutamine synthetase in hair cells of Azolla (2009), J. Plant Physiol., 166, 1705-1709.
[Deng 2010] Deng, Y.W.; Zhang, Y.D.; Chen, Y.; Wang, S.; Tang, D.M.; Huang, D.F. Isolation and characterization of a GS2 gene in melon (Cucumis melo L.) and its expression patterns under the fertilization of different forms of N (2010), Mol. Biotechnol., 44, 51-60.
[Nord-Larsen 2009] Nord-Larsen, P.H.; Kichey, T.; Jahn, T.P.; Jensen, C.S.; Nielsen, K.K.; Hegelund, J.N.; Schjoerring, J.K. Cloning, characterization and expression analysis of tonoplast intrinsic proteins and glutamine synthetase in ryegrass (Lolium perenne L.) (2009), Plant Cell Rep., 28, 1549-1562.
[Galmozzi 2010] Galmozzi, C.V.; Saelices, L.; Florencio, F.J.; Muro-Pastor, M.I. Posttranscriptional regulation of glutamine synthetase in the filamentous cyanobacterium Anabaena sp. PCC 7120: differential expression between vegetative cells and heterocysts (2010), J. Bacteriol., 192, 4701-4711.
[Adul Rahman 1997] Adul Rahman, R.N.; Jongsareejit, B.; Fujiwara, S.; Imanaka, T. Characterization of recombinant glutamine synthetase from the hyperthermophilic archaeon Pyrococcus sp. strain KOD1 (1997), Appl. Environ. Microbiol., 63, 2472-2476.
[Robinson 2001] Robinson, P.; Neelon, K.; Schreier, H.J.; Roberts, M.F. beta-Glutamate as a substrate for glutamine synthetase (2001), Appl. Environ. Microbiol., 67, 4458-4463.
[Sanangelantoni 1990] Sanangelantoni, A.M.; Barbarini, D.; Di Pasquale, G.; Cammarano, P.; Tiboni, O. Cloning and nucleotide sequence of an archaebacterial glutamine synthetase gene: phylogenetic implications (1990), Mol. Gen. Genet., 221, 187-194.
[Kim 2012] Kim, J.N.; Cann, I.K.; Mackie, R.I. Purification, characterization, and expression of multiple glutamine synthetases from Prevotella ruminicola 23 (2012), J. Bacteriol., 194, 176-184.
[Crispim 2018] Crispim, M.; Damasceno, F.S.; Hernandez, A.; Barison, M.J.; Pretto Sauter, I.; Souza Pavani, R.; Santos Moura, A.; Pral, E.M.F.; Cortez, M.; Elias , M.C.; Silber, A.M. The glutamine synthetase of Trypanosoma cruzi is required for its resistance to ammonium accumulation and evasion of the parasitophorous vacuole during host-cell infection (2018), PLOS Negl. Trop. Dis., 10, e0006170 .
[Zhang 2017] Zhang, S.; Han, Y.; Kumar, A.; Gao, H.; Liu, Z.; Hu, N. Characterization of an L-phosphinothricin resistant glutamine synthetase from Exiguobacterium sp. and its improvement (2017), Appl. Microbiol. Biotechnol., 101, 3653-3661 .